sinesetin
Homo sapiens, Comparative Toxicogenomics Database, MeSH C497687

Effects on cell and tissue processes:
- sinesetin affects cellular response to oxygen-glucose deprivation, in Cerebellum (PMID 34664717)
